# beta-1,4-Poly-N-acetyl-D-glucosamine(n+1) + H2O <=> N-Acetyl-D-glucosamine + beta-1,4-Poly-N-acetyl-D-glucosamine(n)
KEGG reaction R06081

[Equation]
beta-1,4-Poly-N-acetyl-D-glucosamine(n+1) + H2O <=> N-Acetyl-D-glucosamine + beta-1,4-Poly-N-acetyl-D-glucosamine(n)

[Compounds]
* H2O (C00001, H2O)
* N-Acetyl-D-glucosamine (C00140, C8H15NO6)

[Enzymes]
* chitinase (EC 3.2.1.14)

[Comment]
* Same as: R01206
